Organisms with evidence: Arabidopsis thaliana
Source: PlantCyc 17.0

Reactions in order:
1. L-leucine + 2-oxoglutarate <=> L-glutamate + 4-methyl-2-oxopentanoate (EC 2.6.1.6, 2.6.1.42)
   enzyme: branched-chain-amino-acid transaminase [Arabidopsis thaliana], encoded by Atbact-5 (AT5G65780); located in chloroplast; evidence: PMID 12068099. Note: Atbcat-2 (AT1G10070), Atbcat-3 (AT3G49680) and Atbcat-5 (AT5G65780) each encodes a chloroplast branched-chain amino acid aminotransferase. They can complement the yeast leu/iso-leu/val auxotrophy mutant. The location of the enzymes in chloroplast suggested their roles in branched-chain amino acid biosynthesis.
   enzyme: branched-chain amino acid aminotransferase [Arabidopsis thaliana], encoded by Atbcat-2 (AT1G10070); located in chloroplast; evidence: PMID 12068099. Note: Atbcat-2 (AT1G10070), Atbcat-3 (AT3G49680) and Atbcat-5 (AT5G65780) each encodes a chloroplast branched-chain amino acid aminotransferase. They can complement the yeast leu/iso-leu/val auxotrophy mutant. The location of the enzymes in chloroplast suggested their roles in branched-chain amino acid biosynthesis.
   enzyme: L-leucine:2-oxoglutarate aminotransferase [Arabidopsis thaliana], encoded by TAA1 (AT1G70560); evidence: PMID 18394996, 18394997. Note: The TAA1 protein is involved in the formation of indole-3-pyruvate, a precursor to indole-3-acetate (IAA), a biologically important auxin that acts as a phytohormone in many plant species [PMID 18394996, 18394997, 15749753]. In vitro assays reveal that this pyridoxal 5'-phosphate (PLP)-dependent aminotransferase can act on a number of different L-amino acids, including L-phenylalaine, L-tyrosine, L-leucine, L-alanine, L-methionine, and L-glutamine using either pyruvate or 2-oxoglutarate as a cosubstrate. However, enzymatic assays, in silico docking experiments, and mutant phenotypic analyses all suggest that L-tryptophan is the in vivo substrate for this enzyme [PMID 18394996, 18394997]. TAA1 has a Km of 0.29 mM and a Vmax of 12.9 μM/min when tested with L-tryptophan and pyruvate. It is unclear whether pyruvate or 2-oxoglutarate is the more biologically relevant cosubstrate for this enzyme. The gene encoding this protein was identified in screens for shade avoidance mutants and mutants with a weak ethylene insensitivity suggesting that the auxin synthesized through a TAA1-mediated pathway is particularly important for the responses to specific environmental and hormonal stimuli. In addition, normal developmental processes, such as embryogenesis, that require proper auxin levels, are disrupted when TAA1 and one or more of its closely related family members (i.e. TAR1 and TAR2) are knocked-out in Arabidopsis plants. This enzyme activity appears to be widely distributed in the plant kingdom, based on the ability of enzymatic extracts from 30 different species distributed among 16 families, to catalyze the formation of IPA in a transaminase reaction. Three species of algae also have this activity.
   enzyme: branched-chain amino acid aminotransferase [Arabidopsis thaliana], encoded by Atbcat-3 (AT3G49680); located in chloroplast; evidence: PMID 18162591, 12068099. Note: Atbcat-2 (AT1G10070), Atbcat-3 (AT3G49680) and Atbcat-5 (AT5G65780) each encodes a chloroplast branched-chain amino acid aminotransferase. They can complement the yeast leu/iso-leu/val auxotrophy mutant. The location of the enzymes in chloroplast suggested their roles in branched-chain amino acid biosynthesis.
   enzyme: branched-chain amino acid aminotransferase [Arabidopsis thaliana], encoded by Atbcat-1 (AT1G10060); located in mitochondrion; evidence: PMID 15821880, 12068099. Note: Atbcat-1 (AT1G10060) encodes a mitochondrial branched-chain amino acid aminotransferase. It can complement the yeast leu/iso-leu/val auxotrophy mutant. The location of the enzyme in mitochondria suggested its role in branched-chain amino acid degradation. In-vitro assay of purified recombinant Atbcat-1 indicated the enzyme is capable degrade all three branched-chain amino acids. It has highest substrate affinity towards isoleucine, followed by leucine then valine.
2. 4-methyl-2-oxopentanoate + coenzyme A + NAD+ => 3-methylbutanoyl-CoA + CO2 + NADH (EC 1.2.1.25)
   enzyme: branched-chain keto-acid dehydrogenase complex [Arabidopsis thaliana], encoded by BCE2 (AT3G06850); located in mitochondrion; evidence: PMID 14764908, 10681595. Note: Like other keto-acid dehydrogenase complexes such as the pyruvate dehydrogenase complex and the alpha-ketoglutarate dehydrogenase complex, the branched-chain keto-acid dehydrogenase complex has three components, E1 (alpha-keto acid dehydrogenase which catalyzes the decarboxylation of alpha-keto acids), E2 (lipoic acid-containing acyltransferase which esterifies aldehydes to CoA), and E3 (lipoamide dehydrogenase which reduces NAD+ to NADH). The E1 subunit is further composed of E1 α and E1 β subunits. The Arabidopsis BCKDC E2 subunit has been detected in isolated mitochondria. It appears as a 50 kDa protein. The enzyme activity was detected with alpha-keto acids derived from all three branched-chain amino acids. cDNAs encoding the E1 β and E2 subunits were isolated. Southern blot indicated the Arabidopsis genome contains two copies of the E1 β gene and a single copy of the E2 gene. Both E1 β and E2 expression are induced by dark treatment and sugar starvation.
3. 3-methylbutanoyl-CoA + an oxidized electron-transfer flavoprotein + H+ => 3-methylcrotonyl-CoA + a reduced electron-transfer flavoprotein (EC 1.3.8.4)
   enzyme: isovaleryl-CoA dehydrogenase [Arabidopsis thaliana], encoded by AT3G45300; located in mitochondrion. Note: In vitro assay with crude recombinant protein extracts indicated that the enzyme also uses isobutyryl-CoA as a substrate, in addition to isovaleryl-CoA. Its relative activity towards isobutyryl-CoA is 20% of that isovaleryl-CoA. The Arabidopsis IVD gene is strongly expressed in seedlings and young plants grown in the absence of sucrose. Sucrose strongly inhibits the gene expression.
4. 3-methylcrotonyl-CoA + hydrogen carbonate + ATP => 3-methylglutaconyl-CoA + ADP + phosphate + H+ (EC 6.4.1.4)
   enzyme: 3-methylcrotonyl-CoA carboxylase [Arabidopsis thaliana], encoded by AT1G03090 + AT4G34030; located in mitochondrion; evidence: PMID 12068107. Note: 3-methylcrotonyl-CoA carboxylase (MCCase) is composed of two subunits, MCCA and MCCB. The Arabidopsis genome contains a single copy gene of each subunit. Expressions of both genes are induced by light deprivation, and suppressed by sucrose. Enzyme kinetic property information has not been reported for the Arabidopsis MCCase, but is available from other plant species.
5. H2O + 3-methylglutaconyl-CoA <=> (S)-3-hydroxy-3-methylglutaryl-CoA (EC 4.2.1.18)
   no enzyme is linked to this step in the database
6. (S)-3-hydroxy-3-methylglutaryl-CoA => acetoacetate + acetyl-CoA (EC 4.1.3.4)
   no enzyme is linked to this step in the database

Genes (9): Atbact-5, Atbcat-2, TAA1, Atbcat-3, Atbcat-1, BCE2, AT3G45300, AT1G03090, AT4G34030

The pathway described above is: L-leucine degradation I

Identifier: LEU-DEG2-PWY
Pathway class: L-leucine Degradation
References: PMID 14764908, 12068099, 15821880, 10681595, 16666252

Summary:
In plants the branched-chain amino acids, leucine, isoleucine and valine, can be broken down. The end products of the catabolic pathways, acetyl-CoA, propionyl-CoA and acetoacetate, enter the TCA cycle to generate energy. The branched-chain amino acids promote their own degradations, but only during seed germination, senescence, or under sugar starvation. It suggests the degradation pathways provide alternative carbon sources for the plant during severe conditions. In addition, the branched-chain amino acids and their derived alpha-keto acids are cytotoxic. Thus the degradation pathways may be an important detoxification mechanism to prevent their build-up. Degradation of the three branched-chain amino acids shares the same enzymes for the initial steps. All the Arabidopsis enzymes for leucine degradation have been detected in mitochondria [PMID 14764908], suggesting a mitochondrial location of the pathway. A few later step enzymes for isoleucine and valine degradation were not detected in this organelle. Rather, they were found in peroxisomes. It is possible that the degradation of isoleucine and valine spans mitochondria and peroxisomes in Arabidopsis [PMID 14764908]. In some other plants including mung bean and sunflower, isolated peroxisomes can convert labeled branched-chain amino acids to propionyl- and acetyl-CoAs. It indicates peroxisomes could be the sole location of branched-chain amino acid degradation pathways in certain species [PMID 16666252, 16667190].
